Schematic hypothesis for the progression and suppression of obesity-related nephropathy
Sodium–glucose cotransporter 2 inhibitor ameliorates podocyte hypertrophic stress by suppressing the mTOR/p70S6K/cyclin D1 signaling pathway in obesity-related nephropathy. Miho Suzuki, et al. Sci Rep. 2026;16(NA). PMC13266057, F8

Schematic hypothesis for the progression and suppression of obesity-related nephropathy. Based on the findings of this experiment, we hypothesized that the obesity-induced increase in IGF-1 activated the mammalian target of rapamycin complex 1 (mTORC1), resulting in increased cyclin D1 expression via activation of protein S6, activating cell cycle progression and causing podocyte hypertrophy. Furthermore, glomerular hyperfiltration, caused by obesity or activating the IGF-1 and mTOR pathway, can contribute to glomerular hypertrophy and podocyte hypertrophy. The persistence of podocyte injury caused by podocyte hypertrophic stress was considered a cause of obesity-related nephropathy. These outcomes indicate that the SGLT2 inhibitor has podocyte-protective effects through calorie restriction and other effects. The molecular mechanism involves inhibiting the IGF-1-mediated mTOR/p70S6K/cyclin D1 signaling pathway

Text mining of the figure suggests these Homo sapiens genes: IGF1, MTOR, CDK4, CDK6
